DNJC3-DNAJB1-HSPA8 complex
Homo sapiens, CORUM

Synonyms: P58IPK-HSP40-HSC70 complex
Functions: PKR/eIFalpha signaling
Cell line: HeLa cells
Purification: anti tag coimmunoprecipitation
Reference: PMID 9920933

Subunits (3):
- DNAJC3 (DnaJ heat shock protein family (Hsp40) member C3): DnaJ homolog subfamily C member 3
- DNAJB1 (DnaJ heat shock protein family (Hsp40) member B1): DnaJ homolog subfamily B member 1
- HSPA8 (heat shock protein family A (Hsp70) member 8): Heat shock cognate 71 kDa protein
